MNXR180908: UDP-galactose:O-glycan 1,2-alpha-D-galactosyltransferase (4hproaraaraaragal)

Reaction: UDP + Hyp(4-b1)Ara(2-b1)Ara(2-b1)Ara(2-a1)Gal = UDP-alpha-D-galactose + Hyp(4-b1)Ara(2-b1)Ara(2-b1)Ara
Not balanced or not checked.
Compounds:
- UDP (MNXM1102128; chebi:58223), C9H11N2O12P2, charge -3, SMILES O=C1C=CN([C@@H]2O[C@H](COP(=O)([O-])OP(=O)([O-])[O-])[C@@H](O)[C@H]2O)C(=O)N1
- Hyp(4-b1)Ara(2-b1)Ara(2-b1)Ara(2-a1)Gal (MNXM149074; biggM:4hproaraaraaragal)
- UDP-alpha-D-galactose (MNXM1104754; chebi:66914), C15H22N2O17P2, charge -2, SMILES O=C1C=CN([C@@H]2O[C@H](COP(=O)([O-])OP(=O)([O-])O[C@H]3O[C@H](CO)[C@H](O)[C@H](O)[C@H]3O)[C@@H](O)[C@H]2O)C(=O)N1
- Hyp(4-b1)Ara(2-b1)Ara(2-b1)Ara (MNXM147486; biggM:4hproaraaraara)

The same reaction in each source database:
- BiGG A2GALT5 (UDP-galactose:O-glycan 1,2-alpha-D-galactosyltransferase (4hproaraaraaragal)): UDP C9H11N2O12P2 + Hyp(4-b1)Ara(2-b1)Ara(2-b1)Ara(2-a1)Gal = UDPgalactose + Hyp(4-b1)Ara(2-b1)Ara(2-b1)Ara
- ModelSEED rxn35325 (UDP-galactose:O-glycan 1,2-alpha-D-galactosyltransferase (4hproaraaraaragal); R_A2GALT5): UDP-galactose + Hyp(4-b1)Ara(2-b1)Ara(2-b1)Ara = UDP + Hyp(4-b1)Ara(2-b1)Ara(2-b1)Ara(2-a1)Gal
